N-((1R,2S)-2-hydroxy-1-hydroxymethyl-2-(2-tridecyl-1-cyclopropenyl)ethyl)octanamide
Mus musculus, Comparative Toxicogenomics Database, MeSH C497935

Interactions in context:
- ATG5 protein affects the susceptibility to N-((1R,2S)-2-hydroxy-1-hydroxymethyl-2-(2-tridecyl-1-cyclopropenyl)ethyl)octanamide (PMID 32397857)
